Hexylcaine hydrochloride
KEGG drug D02454
Also called: Cyclaine (TN)

[Properties]
  Formula: C16H23NO2. HCl
  Exact mass: 297.1496
  Mol weight: 297.82

[Efficacy]
  Anesthetic (local)

[Comment]
  short-acting

[Cross-references]
  CAS: 532-76-3
  PubChem: 7849511
  LigandBox: D02454
  J-GLOBAL: J244.275B
